Thiamine diphosphate biosynthesis in Escherichia coli (strain 55989 / EAEC)

Class: Cofactor biosynthesis

Member: Phosphomethylpyrimidine synthase, gene thiC (EC55989_4479), UniProt B7LA88, EC 4.1.99.17
  5-amino-1-(5-phospho-beta-D-ribosyl)imidazole + S-adenosyl-L-methionine = 4-amino-2-methyl-5-(phosphooxymethyl)pyrimidine + CO + 5'-deoxyadenosine + formate + L-methionine + 3 H(+) [RHEA:24840]
  Cofactors: [4Fe-4S] cluster
  Function: Catalyzes the synthesis of the hydroxymethylpyrimidine phosphate (HMP-P) moiety of thiamine from aminoimidazole ribotide (AIR) in a radical S-adenosyl-L-methionine (SAM)-dependent reaction.
  Evidence for the pathway: by sequence model
Member: Thiazole synthase, gene thiG (EC55989_4475), UniProt B7LA84, EC 2.8.1.10
  [ThiS sulfur-carrier protein]-C-terminal-Gly-aminoethanethioate + 2-iminoacetate + 1-deoxy-D-xylulose 5-phosphate = [ThiS sulfur-carrier protein]-C-terminal Gly-Gly + 2-[(2R,5Z)-2-carboxy-4-methylthiazol-5(2H)-ylidene]ethyl phosphate + 2 H2O + H(+) [RHEA:26297]
  Location: Cytoplasm
  Evidence for the pathway: by sequence model
Member: tRNA sulfurtransferase, gene thiI (EC55989_0434), UniProt B7L657, EC 2.8.1.4
  [ThiI sulfur-carrier protein]-S-sulfanyl-L-cysteine + a uridine in tRNA + 2 reduced [2Fe-2S]-[ferredoxin] + ATP + H(+) = [ThiI sulfur-carrier protein]-L-cysteine + a 4-thiouridine in tRNA + 2 oxidized [2Fe-2S]-[ferredoxin] + AMP + diphosphate [RHEA:24176]
  [ThiS sulfur-carrier protein]-C-terminal Gly-Gly-AMP + S-sulfanyl-L-cysteinyl-[cysteine desulfurase] + AH2 = [ThiS sulfur-carrier protein]-C-terminal-Gly-aminoethanethioate + L-cysteinyl-[cysteine desulfurase] + A + AMP + 2 H(+) [RHEA:43340]
  Location: Cytoplasm
  Evidence for the pathway: by sequence model

Sub-pathway: 4-methyl-5-(2-phosphoethyl)-thiazole from 5-(2-hydroxyethyl)-4-methylthiazole
Step 1 of 1: Hydroxyethylthiazole kinase, gene thiM (EC55989_2359), UniProt B7L9X5, EC 2.7.1.50
  5-(2-hydroxyethyl)-4-methylthiazole + ATP = 4-methyl-5-(2-phosphooxyethyl)-thiazole + ADP + H(+) [RHEA:24212]
  Cofactors: Mg(2+)
  Evidence for the pathway: by sequence model
